Pathway figure: P16INK4A—More Than a Senescence Marker
Paper: P16INK4A—More Than a Senescence Marker. Hasan Safwan-Zaiter, et al. Life (Basel). 2022 Sep;12(9):1332. PMC9501954, F2
Candidate Homo sapiens genes, from OCR of the figure and alias matching: CDK6, CDK4, MDM2, CDK2

Caption: In the p16/pRB pathway, p16 inhibits Cdk4/6–cyclin D complex formation and induces subsequent pRB hypophosphorylation. Similarly, in the p53/p21 pathway, p19ARF traps MDM2 and prevents p53 degradation, which consequently activates p21. This works similarly as p16 but by inhibiting Cdk2–cyclin E complex, and, therefore, induces pRB phosphorylation. Dephosphorylated pRB binds E2F transcription factor at the E2F sites and blocks G1–S phase transition, blocking the cell cycle. However, in the absence of p16 and p21, hyperphosphorylated pRB detaches from E2F transcription factors, which consequently activates S-phase genes and induces progression of the cell cycle.
